Epoxide
KEGG drug group DG01725

## Class
- Antineoplastic
- DG01677  Alkylating agent

## Members
- D07256  Etoglucid (INN)
- D02999  Asperlin (USAN)
- D04027  Epipropidine (USAN/INN)
- D06080  Teroxirone (USAN)
- D06625  Omtriptolide sodium (USAN)
- D10623  Dianhydrogalactitol (USAN/INN)
